Curated chemical-gene interactions, Comparative Toxicogenomics Database
Organism: Rattus norvegicus

The compound results in increased expression of protein:
- Cxcl2, Ifng, Tnf (PMID 12504350)

Interactions in context:
- GSTM2 protein affects the metabolism of the compound (PMID 8924604)

Compound: Epoxy Compounds (MeSH D004852)
